Pathway: coenzyme A biosynthesis
Organism: Wolbachia pipientis wMel

Class: Cofactor biosynthesis

Sub-pathway: CoA from (R)-pantothenate
Step 4 of 5: Phosphopantetheine adenylyltransferase, gene coaD (WD_0524), UniProt Q73HM7, EC 2.7.7.3
  (R)-4'-phosphopantetheine + ATP + H(+) = 3'-dephospho-CoA + diphosphate [RHEA:19801]
  Cofactors: Mg(2+)
  Location: Cytoplasm
  Function: Reversibly transfers an adenylyl group from ATP to 4'-phosphopantetheine, yielding dephospho-CoA (dPCoA) and pyrophosphate.
  Evidence for the pathway: by sequence model
Step 5 of 5: Dephospho-CoA kinase, gene coaE (WD_0185), UniProt Q73IH9, EC 2.7.1.24
  3'-dephospho-CoA + ATP = ADP + CoA + H(+) [RHEA:18245]
  Location: Cytoplasm
  Function: Catalyzes the phosphorylation of the 3'-hydroxyl group of dephosphocoenzyme A to form coenzyme A.
  Evidence for the pathway: by sequence model
